L-tryptophan degradation via kynurenine pathway in Saccharopolyspora erythraea (strain ATCC 11635 / DSM 40517 / JCM 4748 / NBRC 13426 / NCIMB 8594 / NRRL 2338)

Class: Amino-acid degradation

Sub-pathway: L-kynurenine from L-tryptophan
Step 1 of 2: Tryptophan 2,3-dioxygenase, gene kynA (SACE_4055), UniProt A4FH01, EC 1.13.11.11
  L-tryptophan + O2 = N-formyl-L-kynurenine [RHEA:24536]
  Cofactors: heme
  Evidence for the pathway: by sequence model
